Curated chemical-gene interactions, Comparative Toxicogenomics Database
Organism: Gallus gallus

Interactions in context:
- 3,4,3',4'-tetrachlorobiphenyl promotes the reaction [CYP1A1 protein affects the metabolism of the compound] (PMID 9224771)
- CYP1A1 protein affects the metabolism of the compound (PMID 9224771)
- 3,4,3',4'-tetrachlorobiphenyl promotes the reaction [CYP1A5 protein affects the metabolism of the compound] (PMID 9224771)
- CYP1A5 protein affects the metabolism of the compound (PMID 9224771, 9972481)

Effects on cell and tissue processes:
- [ferric nitrilotriacetate results in increased porphyrin-containing compound biosynthetic process] promotes the reaction [uroporphyrin I results in increased oxidation of the compound], in Hepatocytes, Cells, Cultured (PMID 2759551)
- [ferric nitrilotriacetate results in increased porphyrin-containing compound biosynthetic process] which results in increased oxidation of the compound, in Hepatocytes, Cells, Cultured (PMID 2759551)

Compound: Uroporphyrinogens (MeSH D014577)
